Reaction: cis-cyclopropane-methoxy-meroacid-1-ACP + AMP = cis-cyclopropane-methoxy-meroacid-1-AMP + ACP
Not balanced or not checked.
Compounds:
- cis-cyclopropane-methoxy-meroacid-1-ACP (MNXM11067; seedM:cpd16946)
- AMP (MNXM728294; chebi:456215), C10H12N5O7P, charge -2, SMILES NC1=NC=NC2=C1N=CN2[C@@H]1O[C@H](COP(=O)([O-])[O-])[C@@H](O)[C@H]1O
- cis-cyclopropane-methoxy-meroacid-1-AMP (MNXM11068; seedM:cpd16947)
- ACP (MNXM740696; seedM:cpd11493)

The same reaction in each source database:
- ModelSEED: AMP + 2 H+ + cis-cyclopropane-methoxy-meroacid-1-ACP = ACP + cis-cyclopropane-methoxy-meroacid-1-AMP

Names: Fatty-Acid-Ligase-AMP--mycolic-acid; FAMPL3

Source identifiers: ModelSEED rxn13465
MetaNetX MNXR137508
